Candidate Homo sapiens genes, from OCR of the figure and alias matching: GPAA1, EGFR, ERBB2

Caption: Proposed model for GPAA1 promoting growth and metastasis of gastric cancer. The genetically amplification results in upregulation of GPAA1 in gastric cancer, which consequently promotes growth and metastasis of this malignant tumour. On the one hand, the upregulation of GPAA1 facilitates increased amount of metastasis-promotive GPI-anchored protein, such as MMPs, C4.4A, and UPAR; on the other hand, the aberrant overexpression of GPAA1 enhances the formation of lipid raft, which next activates ERBB signalling to promote proliferation of gastric cancer
Paper: GPAA1 promotes gastric cancer progression via upregulation of GPI-anchored protein and enhancement of ERBB signalling pathway. Xiao-Xin Zhang, et al. J Exp Clin Cancer Res. 2019;38:214. PMC6532258, Fig. 7
Pathway figure: Proposed model for GPAA1 promoting growth and metastasis of gastric cancer
